PathWhiz transport with no transporter recorded (Rattus norvegicus)

PC(22:6(4Z,7Z,10Z,13Z,16Z,19Z)/22:6(4Z,7Z,10Z,13Z,16Z,19Z)): Endoplasmic Reticulum Membrane <=> Mitochondrial membrane
PE(22:6(4Z,7Z,10Z,13Z,16Z,19Z)/24:0): Mitochondrial Inner Membrane => Mitochondrial membrane; Tetrahydrofolic acid: Cytoplasm => Mitochondrion
PE(22:6(4Z,7Z,10Z,13Z,16Z,19Z)/24:0): Endoplasmic Reticulum Membrane => Mitochondrial membrane
PC(22:6(4Z,7Z,10Z,13Z,16Z,19Z)/24:0): Endoplasmic Reticulum Membrane <=> Mitochondrial membrane
PE(22:6(4Z,7Z,10Z,13Z,16Z,19Z)/24:1(15Z)): Mitochondrial Inner Membrane => Mitochondrial membrane
PE(22:6(4Z,7Z,10Z,13Z,16Z,19Z)/24:1(15Z)): Endoplasmic Reticulum Membrane => Mitochondrial membrane
PC(22:6(4Z,7Z,10Z,13Z,16Z,19Z)/24:1(15Z)): Endoplasmic Reticulum Membrane <=> Mitochondrial membrane
PE(24:0/24:0): Mitochondrial Inner Membrane => Mitochondrial membrane
PE(24:0/24:0): Endoplasmic Reticulum Membrane => Mitochondrial membrane
PC(24:0/24:0): Endoplasmic Reticulum Membrane <=> Mitochondrial membrane
PE(24:0/24:1(15Z)): Mitochondrial Inner Membrane => Mitochondrial membrane
PE(24:0/24:1(15Z)): Endoplasmic Reticulum Membrane => Mitochondrial membrane
PC(24:0/24:1(15Z)): Endoplasmic Reticulum Membrane <=> Mitochondrial membrane
PE(24:1(15Z)/24:1(15Z)): Mitochondrial Inner Membrane => Mitochondrial membrane
PE(24:1(15Z)/24:1(15Z)): Endoplasmic Reticulum Membrane => Mitochondrial membrane
PC(24:1(15Z)/24:1(15Z)): Endoplasmic Reticulum Membrane <=> Mitochondrial membrane
1,2-Diacyl-sn-glycerol 3-phosphate: Mitochondrial Outer Membrane => Mitochondrial Inner Membrane (Diffusion)
PA(16:0/16:0): Mitochondrial Outer Membrane => Mitochondrial Inner Membrane; Cholesterol: Extracellular Space => Liver
α-Linolenic acid: Extracellular Space => Cytoplasm
Linoleic acid: Extracellular Space => Cytoplasm
L-Palmitoylcarnitine: Cytoplasm => Mitochondrial Matrix
Ammonia: Cytoplasm => Mitochondrial Matrix
β-Alanine: Extracellular Space => Cytoplasm
Biotin: Extracellular Space => Cytoplasm
Biocytin: Cytoplasm => Extracellular Space
Butyric acid: Cytoplasm => Mitochondrial Matrix
4-Trimethylammoniobutanoic acid: Cytoplasm => Liver, Cytoplasm
Hydrogen peroxide: Extracellular Space => Blood Vessel
Acetaldehyde: Liver, Endoplasmic Reticulum Lumen => Liver, Cytoplasm
Ethanol: Liver, Cytoplasm => Liver, Endoplasmic Reticulum Lumen
Acetic acid: Liver, Cytoplasm => Cytoplasm
Tetrahydrofolic acid: Cytoplasm => Mitochondrion
Acetone: Mitochondrion => Cytoplasm
Acetone: Cytoplasm => Extracellular Space
Malic acid: Cytosol => Mitochondrial Intermembrane Space
Oxalacetic acid: Mitochondrial Intermembrane Space => Cytosol
Phenylacetylglutamine: Cytosol => Kidney
Phytanoyl-CoA: Cytoplasm => Peroxisome (Active)
Phosphate: Endoplasmic Reticulum => Cytosol
Glucose 6-phosphate: Endoplasmic Reticulum <= Cytosol
Phosphoenolpyruvic acid: Mitochondrial Matrix => Cytosol
[Prothrombin]-Methylmalonic acid: Endoplasmic Reticulum => Extracellular Space
Cholesterol: Extracellular Space => Liver
CE(22:2(13Z,16Z)): Extracellular Space => Liver
L-Tryptophan: Extracellular Space => Cytosol
Progesterone: Endoplasmic Reticulum => Cytoplasm
Pyridoxal: Extracellular Space => Cytosol
Pyridoxamine: Extracellular Space => Cytosol
Coproporphyrinogen III: Cytosol => Mitochondrion
Heme: Mitochondrion => Cytosol
Protoporphyrin IX: Mitochondrial Inner Membrane <= Mitochondrial Matrix
D-Fructose: Extracellular Space => Cytosol
α-D-Glucose: Extracellular Space => Cytosol
Glycogen: Extracellular Space => Cytosol
D-Maltose: Extracellular Space => Cytosol
D-Glucose: Blood Vessel => Liver
Phytanoyl-CoA: Peroxisome => Cytosol
Adenosine triphosphate: Mitochondrial Outer Membrane => Cytosol
Adenosine diphosphate: Cytosol => Mitochondrial Outer Membrane
Glycerol 3-phosphate: Mitochondrial Intermembrane Space => Cytosol
Dihydroxyacetone phosphate: Mitochondrial Intermembrane Space => Cytosol
Phosphate: Cytosol => Mitochondrial Outer Membrane
L-Threonine: Extracellular Space => Cytosol
2-Ketobutyric acid: Cytosol => Mitochondrion
β-D-Glucose: Blood Vessel => Liver
DHAP(18:0e): Peroxisome => Endoplasmic Reticulum
Caproic acid: Cytosol => Mitochondrial Matrix
[thyroglobulin]-3,5,3'-triiodo-L-thyronine: Extracellular Space => Cytosol
[thyroglobulin]-thyroxine: Extracellular Space => Cytosol
Thyroxine: Endocytic Vesicle => Cytosol
Thyroxine: Cytosol => Exocytic Vesicle
Thyroxine: Exocytic Vesicle => Extracellular Space
Liothyronine: Exocytic Vesicle => Extracellular Space
Liothyronine: Endocytic Vesicle => Cytosol
Liothyronine: Cytosol => Exocytic Vesicle
Thyroglobulin with L-Tyrosine: Endocytic Vesicle <= Cytosol
Thyroglobulin with L-Tyrosine: Exocytic Vesicle <= Nucleus
Thyroglobulin with L-Tyrosine: Cytosol <= Exocytic Vesicle
Thyroglobulin with L-Tyrosine: Endocytic Vesicle <=> Cytosol
L-Glutamine: Cytosol => Mitochondrial Matrix
11b-Hydroxyandrost-4-ene-3,17-dione: Mitochondrial Inner Membrane => Endoplasmic Reticulum Membrane
PS(14:0/14:0): Endoplasmic Reticulum Membrane => Mitochondrial Inner Membrane; L-Tryptophan: Extracellular Space => Cytosol
PE(14:0/14:0): Endoplasmic Reticulum Membrane <=> Mitochondrial Inner Membrane
PS(14:0/14:1(9Z)): Endoplasmic Reticulum Membrane => Mitochondrial Inner Membrane; Pyridoxal: Extracellular Space => Cytosol
PE(14:0/14:1(9Z)): Endoplasmic Reticulum Membrane <=> Mitochondrial Inner Membrane
PS(14:0/15:0): Endoplasmic Reticulum Membrane => Mitochondrial Inner Membrane
PE(14:0/15:0): Endoplasmic Reticulum Membrane <=> Mitochondrial Inner Membrane
PS(14:0/16:0): Endoplasmic Reticulum Membrane => Mitochondrial Inner Membrane
PE(14:0/16:0): Endoplasmic Reticulum Membrane <=> Mitochondrial Inner Membrane
PS(14:0/16:1(9Z)): Endoplasmic Reticulum Membrane => Mitochondrial Inner Membrane
PE(14:0/16:1(9Z)): Endoplasmic Reticulum Membrane <=> Mitochondrial Inner Membrane
PS(14:0/18:0): Endoplasmic Reticulum Membrane => Mitochondrial Inner Membrane
PE(14:0/18:0): Endoplasmic Reticulum Membrane <=> Mitochondrial Inner Membrane
PS(14:0/18:1(11Z)): Endoplasmic Reticulum Membrane => Mitochondrial Inner Membrane
PE(14:0/18:1(11Z)): Endoplasmic Reticulum Membrane <=> Mitochondrial Inner Membrane
PS(14:0/18:1(9Z)): Endoplasmic Reticulum Membrane => Mitochondrial Inner Membrane
PE(14:0/18:1(9Z)): Endoplasmic Reticulum Membrane <=> Mitochondrial Inner Membrane
PS(14:0/18:2(9Z,12Z)): Endoplasmic Reticulum Membrane => Mitochondrial Inner Membrane
PE(14:0/18:2(9Z,12Z)): Endoplasmic Reticulum Membrane <=> Mitochondrial Inner Membrane
PS(14:0/18:3(6Z,9Z,12Z)): Endoplasmic Reticulum Membrane => Mitochondrial Inner Membrane
PE(14:0/18:3(6Z,9Z,12Z)): Endoplasmic Reticulum Membrane <=> Mitochondrial Inner Membrane
PS(14:0/18:3(9Z,12Z,15Z)): Endoplasmic Reticulum Membrane => Mitochondrial Inner Membrane
PE(14:0/18:3(9Z,12Z,15Z)): Endoplasmic Reticulum Membrane <=> Mitochondrial Inner Membrane
PS(14:0/18:4(6Z,9Z,12Z,15Z)): Endoplasmic Reticulum Membrane => Mitochondrial Inner Membrane
PE(14:0/18:4(6Z,9Z,12Z,15Z)): Endoplasmic Reticulum Membrane <=> Mitochondrial Inner Membrane
PS(14:0/20:0): Endoplasmic Reticulum Membrane => Mitochondrial Inner Membrane
PE(14:0/20:0): Endoplasmic Reticulum Membrane <=> Mitochondrial Inner Membrane
PS(14:0/20:1(11Z)): Endoplasmic Reticulum Membrane => Mitochondrial Inner Membrane
PE(14:0/20:1(11Z)): Endoplasmic Reticulum Membrane <=> Mitochondrial Inner Membrane
PS(14:0/20:2(11Z,14Z)): Endoplasmic Reticulum Membrane => Mitochondrial Inner Membrane
PE(14:0/20:2(11Z,14Z)): Endoplasmic Reticulum Membrane <=> Mitochondrial Inner Membrane
PS(14:0/20:3(5Z,8Z,11Z)): Endoplasmic Reticulum Membrane => Mitochondrial Inner Membrane
PE(14:0/20:3(5Z,8Z,11Z)): Endoplasmic Reticulum Membrane <=> Mitochondrial Inner Membrane
PS(14:0/20:3(8Z,11Z,14Z)): Endoplasmic Reticulum Membrane => Mitochondrial Inner Membrane
PE(14:0/20:3(8Z,11Z,14Z)): Endoplasmic Reticulum Membrane <=> Mitochondrial Inner Membrane
PS(14:0/20:4(5Z,8Z,11Z,14Z)): Endoplasmic Reticulum Membrane => Mitochondrial Inner Membrane
PE(14:0/20:4(5Z,8Z,11Z,14Z)): Endoplasmic Reticulum Membrane <=> Mitochondrial Inner Membrane
PS(14:0/20:4(8Z,11Z,14Z,17Z)): Endoplasmic Reticulum Membrane => Mitochondrial Inner Membrane
PE(14:0/20:4(8Z,11Z,14Z,17Z)): Endoplasmic Reticulum Membrane <=> Mitochondrial Inner Membrane
PS(14:0/20:5(5Z,8Z,11Z,14Z,17Z)): Endoplasmic Reticulum Membrane => Mitochondrial Inner Membrane
PE(14:0/20:5(5Z,8Z,11Z,14Z,17Z)): Endoplasmic Reticulum Membrane <=> Mitochondrial Inner Membrane
PS(14:0/22:0): Endoplasmic Reticulum Membrane => Mitochondrial Inner Membrane
PE(14:0/22:0): Endoplasmic Reticulum Membrane <=> Mitochondrial Inner Membrane
PS(14:0/22:1(13Z)): Endoplasmic Reticulum Membrane => Mitochondrial Inner Membrane
PE(14:0/22:1(13Z)): Endoplasmic Reticulum Membrane <=> Mitochondrial Inner Membrane
PS(14:0/22:2(13Z,16Z)): Endoplasmic Reticulum Membrane => Mitochondrial Inner Membrane